SWI/SNF ATP-dependent chromatin remodeling complex, ACTL6B-ARID1B-SMARCA4 variant
Organism: Homo sapiens
Complex Portal accession: CPX-1211
Also called: SWI/SNF complex; mammalian SWI/SNF complex; BAF ATP-dependent chromatin remodeling complex; SWI/SNF ATP-dependent chromatin remodelling complex; SWItch/Sucrose Non-Fermentable complex; BAF complex; BRG1-associated factors complex; BRM-associated factors complex; mSWI/SNF complex; SWI/SNF-A complex

An ATP-dependent chromatin remodeling complex which is recruited to tissue- and lineage-specific promoters and enhancers of target genes and then alters chromatin structure. The precise process is undefined but the complex appears to reduce the superhelicity of the promoter region DNA around nucleosomes and may produce short DNA loops that are detached from the the nucleosomes, enabling access to the promoter region for a range of transcription factors and the pre-initiation complex (PIC). The complex also plays a role in double-strand break and nucleotide excision repair mechanisms and in the decatenation of newly replicated sister chromatids, a requirement for proper chromosome segregation during mitosis. Also targeted to chromatin by phosphatidylinositol-4,5-bisphosphate which promotes the complex binding to actin filaments. The complex additionally interacts with a range of nuclear receptors and the vitamin D receptor (VDR, P11473) via SMARCD subunits. Regulates cell differentiation in several lineages, such as T cells and myocytes, and specific variants exist in embryonic stem cells (esBAF) and neuronal progenitor cells (npBAF). Acts as transcriptional repressor of neuronal genes in non-neuronal cells by interacting with the REST repressor complex and histone deacetylases (HDACs). In this variant of the complex transcriptional activation is probably driven by the presence of the ARID1B subunit. Removes Polycomb repressive complex 1 and 2 (PRC1 & PRC2) resulting in promoter activation via deubiquitination of H2AK119 and demethylation of H3K27. Activates, among others, transcription of oestrogen-responsive genes, glucocorticoid receptor-dependent genes and genes activating the Notch-signalling pathway. The SWI/SNF complexes have been reported as consisting of 8 to 14 subunits. It is likely that the two ATPases, SMARCA2/BRM (CPX-1210) and SMARCA4/BRG1 (this complex) do not co-occur in the same complex. SMARCD1 (BAF60A) and SMARCD2 (BAF60B) also may not co-occur. The following proteins may be associated with SWI/SNF (BAF) complex variants, with one or more from each family present in any given complex: DPF2/BAF45D (Q92785), BRD9 (Q9H8M2), SS18 (Q15532), BCL11A (Q9H165), BCL11B (Q9C0K0), BCL7A (Q4VC05), BCL7B (Q9BQE9), BCL7C (Q8WUZ0). Mutations in several subunits affect tissue and developmental processes such as nervous system and cardiac development and maintenance of pluripotency resulting in tumorigenesis or the development of intellectual disorders.

Properties: MW approximately 2 MDa. May contain 2 instances of each subunit as calculated total MW for all subunits is approximately 1 MDa. While the complex is recruited to chromatin by lineage-specific transcription factors it also binds directly to the DNA via several of its subunits, such as ARID1B, SMARCB1 and SMARCE1. SMARCE1 also has DNA binding-bending activity.

Gene Ontology: regulation of G1/S transition of mitotic cell cycle (GO:2000045); positive regulation of double-strand break repair (GO:2000781); regulation of nucleotide-excision repair (GO:2000819); SWI/SNF complex (GO:0016514); chromatin remodeling (GO:0006338); double-stranded DNA binding (GO:0003690); ATPase activity (GO:0016887); chromatin (GO:0000785); regulation of mitotic metaphase/anaphase transition (GO:0030071); ATP binding (GO:0005524); DNA binding, bending (GO:0008301); phosphatidylinositol-4,5-bisphosphate binding (GO:0005546); positive regulation of cell differentiation (GO:0045597); positive regulation of T cell differentiation (GO:0045582); regulation of transcription from RNA polymerase II promoter (GO:0006357); regulation of G0 to G1 transition (GO:0070316); positive regulation of myoblast differentiation (GO:0045663); ATPase-dependent chromatin remodeler activity (GO:0140658)

Components:
ACTL6B (Actin-like protein 6B, UniProt O94805)
SMARCA4 (SWI/SNF-related matrix-associated actin-dependent regulator of chromatin subfamily A member 4, UniProt P51532)
ACTB (Actin, cytoplasmic 1, UniProt P60709)
SMARCB1 (SWI/SNF-related matrix-associated actin-dependent regulator of chromatin subfamily B member 1, UniProt Q12824)
SMARCD3 (SWI/SNF-related matrix-associated actin-dependent regulator of chromatin subfamily D member 3, UniProt Q6STE5)
ARID1B (AT-rich interactive domain-containing protein 1B, UniProt Q8NFD5)
SMARCC2 (SWI/SNF complex subunit SMARCC2, UniProt Q8TAQ2)
SMARCC1 (SWI/SNF complex subunit SMARCC1, UniProt Q92922)
SMARCD2 (SWI/SNF-related matrix-associated actin-dependent regulator of chromatin subfamily D member 2, UniProt Q92925)
SMARCE1 (SWI/SNF-related matrix-associated actin-dependent regulator of chromatin subfamily E member 1, UniProt Q969G3)
SMARCD1 (SWI/SNF-related matrix-associated actin-dependent regulator of chromatin subfamily D member 1, UniProt Q96GM5)

Disease: Coffin-Siris syndrome (CSS) [MONDO:0015452]: a rare congenital multi-systemic genetic disorder characterized by aplasia or hypoplasia of the distal phalanx or nail of the fifth digit, developmental delay, intellectual disability, coarse facial features, and other variable clinical manifestations.; Intellectual disability-sparse hair-brachydactyly syndrome [MONDO:0011053]: a very rare condition of unknown etiology consisting of short stature, hypotrichosis, brachydactyly with cone-shaped epiphyses, epilepsy and severe mental delay. After the initial delineation of this syndrome by Nicolaides and Baraitser in 1993, only five more patients were published in the literature up to now.; Cancer [MONDO:0004992]: a variety of mutations in several subunits can cause a wide range of cancers. Mutations in the BGM homologue BRG1 (P51532) are particularly linked to tumorigenesis.
EC: 3.6.4
PDB structures: 5gjk
Evidence: biological system reconstruction evidence based on inference from background scientific knowledge used in manual assertion (ECO:0005547)
References: PMID 11790558, PMID 18809673, PMID 23644491, PMID 11073988, PMID 9843504, PMID 28408647, PMID 10884406, PMID 9845365, PMID 12620226, PMID 28695822